Pathway figure: NFKB Signaling Pathway: This model depicts the major components of the classical NFKB pathway
Paper: The IκB kinase complex: master regulator of NF-κB signaling. Laura A. Solt, et al. Immunol Res. ;42(1-3):3-18. PMC2965074, F1
Candidate Homo sapiens genes, from OCR of the figure and alias matching: IKBKB, IKBKG, CHUK, NFKBIA

Caption: The NF-κB Signaling Pathway: This model depicts the major components of the classical NF-κB pathway. Engagement of a receptor by its ligand (e.g., TNF binding to TNFR) induces the formation of an adaptor protein complex containing adaptor and scaffolding proteins (e.g., TRAFs, MyD88, TIRAP) and kinases (e.g., RIP, IRAK). Assembly of these protein complexes facilitates the recruitment and activation of the IKK complex via NEMO and this in turn leads to the phosphorylation and ultimately ubiquitiniation and proteasomal degradation of IκB proteins (typified by IκBα). IκB degradation reveals a nuclear localization sequence on NF-κB proteins (e.g., a p50-p65 heterodimer) allowing them to migrate to the nucleus, bind to specific κB-sites and regulate target gene transcription. The non-canonical NF-κB pathway follows a similar paradigm; however, the IκB is the C-terminus of NF-κB2/p100 and the resulting nuclear NF-κB species is a p52-RelB heterodimer. The non-canonical pathway does not require NEMO but is dependent upon IKKα and the upstream kinase NIK
